Olfr1160 (MGI:MGI:3030994)
GO-CAM causal activity model. Organism: Mus musculus.

Annotated activities:
- Or9m1b acts causally upstream of or within sensory perception of smell [sequence alignment: PMID 14611657]
- Or9m1b acts causally upstream of or within G protein-coupled receptor signaling pathway [sequence alignment: PMID 14611657]
- Or9m1b has olfactory receptor activity [sequence alignment: PMID 14611657]
Other statements:
- Or9m1b (located in membrane) [sequence alignment: PMID 14611657]